ZSCAN21: innate immunity interactions
Curated in InnateDB. Organism: Homo sapiens.

- ZNF397 interacts with ZSCAN21 (physical association). anti tag coimmunoprecipitation, epithelial cell, embryonic kidney cell line, PMID 26186194
- ZNF434 interacts with ZSCAN21 (physical association). anti tag coimmunoprecipitation, epithelial cell, embryonic kidney cell line, PMID 26186194
- ZSCAN20 interacts with ZSCAN21 (physical association). anti tag coimmunoprecipitation, epithelial cell, embryonic kidney cell line, PMID 26186194